myristoylcarnitine
Rattus norvegicus, Comparative Toxicogenomics Database, MeSH C538774

Effects on cell and tissue processes:
- [Amiodarone affects carnitine metabolic process] which results in decreased abundance of myristoylcarnitine, in Serum (PMID 32084307)
- [Amiodarone affects carnitine metabolic process] which results in increased abundance of myristoylcarnitine, in Liver (PMID 32084307)
- [Cisplatin affects carnitine metabolic process] which results in decreased abundance of myristoylcarnitine, in Serum (PMID 39182635)
- [nonylphenol affects fatty acid metabolic process] which results in increased abundance of myristoylcarnitine, in Urine (PMID 29641977)
- [Sodium Fluoride affects metabolic process] which results in decreased abundance of myristoylcarnitine, in Serum (PMID 34089294)
